LANCL2 (LanC like glutathione S-transferase 2)
Homo sapiens, PhosphoSitePlus regulatory sites

Protein type: Unknown function
UniProt: Q9NS86

Modified sites with a known effect (2):
- Y198 phosphorylation: DLPDELLyGRAGYLY | domain LANC_like | function: phosphorylation | process: carcinogenesis, induced; cell growth, induced | PMID 38492734
- Y295 phosphorylation: MVKPSIDyVRHKKFR | domain LANC_like | function: intracellular localization; phosphorylation | process: carcinogenesis, induced; cell motility, induced; cell growth, induced; cytoskeletal reorganization; transcription, altered | note: induces Cortactin MARCKS, ROCK2 and STAT3 phosphorylation | PMID 38492734
